Organism: Homo sapiens
Assembly: Heterodimer

Components:
- KPNA2 (Importin subunit alpha-1, UniProt P52292), 1 copy
- KPNB1 (Importin subunit beta-1, UniProt Q14974), 1 copy

PDB structures: 8gcn, 1qgk, 1qgr
EMDB maps: EMD-29936
hu.MAP: huMAP3_00976.1
Evidence: physical interaction evidence used in manual assertion (ECO:0000353); intact:EBI-15488660
References: PMID 7627554, PMID 10353244, PMID 26173234

Complex: Importin complex, KPNA2 variant
Complex Portal accession: CPX-1027
Also called: Karyopherin complex; IMA1-IMB1 complex; Importin complex alpha1-beta1

A nuclear import complex that functions as a nuclear import receptor for proteins containing a nuclear localisation signal (NLS). Subunit KPNA2 specifically and directly binds to substrates containing either a simple or bipartite NLS motif. Docking of the importin/substrate complex to the nuclear pore complex (NPC) is mediated by KPNB1. KPNB1 binds to nucleoporin FxFG repeats and the complex is subsequently translocated through the pore by an energy requiring, RAN-dependent mechanism. At the nucleoplasmic side of the NPC, RAN-GTP (P62826) binds to KPNB1, the three components separate and KPNA2 and KPNB1 are re-exported from the nucleus to the cytoplasm where GTP is hydrolysed. The directionality of nuclear import is thought to be conferred by an asymmetric distribution of the GTP- and GDP-bound forms of RAN between the cytoplasm and nucleus.

Properties: The N-terminal importin-beta-binding (IBB) domain of the alpha chain also contains the nuclear targeting signal. The beta chain interacts with RAN via its N-terminal HEAT domains and with the IBB domain of the alpha chain via its C-terminus. It probably binds the nuclear pore complex via several of its HEAT domains.

Gene Ontology: cytosol (GO:0005829); nucleoplasm (GO:0005654); protein import into nucleus (GO:0006606); nuclear import signal receptor activity (GO:0061608); NLS-dependent protein nuclear import complex (GO:0042564)